Frs2-mediated activation

Organism: Homo sapiens
Source: Reactome R-HSA-170968; GO: MAPK cascade (GO:0000165)

Part of: Prolonged ERK activation events

The adaptor protein Frs2 (Fibroblast growth factor receptor substrate 2) can mediate the prolonged activation of the MAPK (ERK) cascade.
Evidence (PubMed): 9069267

Steps in order:

1. FRS2 binds to active TrkA receptor
FRS2 binds to TRKA through the same motif (NPXY) around the TRKA phospho-tyrosine residue Y496 to which SHC proteins bind. The competition between SHC proteins and FRS2 for binding to NGF-activated TRKA may provide a novel mechanism by which proliferation and differentiation may be regulated in response to neurotrophin stimulation. Tyrosine phosphorylation of FRS2 occurs within 2 min of NGF stimulation.
Equation: Activated TrkA receptor complex [endosome membrane] + Frs2 [cytosol] → Active TrkA receptor:FRS2 complex [endosome membrane]
Where:
  Activated TrkA receptor complex = complex of beta-NGF homodimer, 2 p-5Y-NTRK1-1
  beta-NGF homodimer = complex of 2 NGF
  p-5Y-NTRK1-1: with O4'-phospho-L-tyrosine at 496, O4'-phospho-L-tyrosine at 676, O4'-phospho-L-tyrosine at 680, O4'-phospho-L-tyrosine at 681, O4'-phospho-L-tyrosine at 791
  Active TrkA receptor:FRS2 complex = complex of Activated TrkA receptor complex, Frs2
Evidence (PubMed): 10629055
Follows, from another pathway: Activated TrkA receptor internalizes to endosomes (in TRKA activation by NGF)
Leads to: step 2

2. FRS2 is phosphorylated by active TrkA receptor
Activated TrkA induces the tyrosine phosphorylation of the lipid-anchored docking protein, FRS2. FRS2 is an adapter protein that links NGF receptors to downstream signaling pathways. It is involved in the activation of MAP kinases.
Equation: Active TrkA receptor:FRS2 complex [endosome membrane] + 6 ATP [cytosol] → 6 ADP [cytosol] + Active TrkA receptor:p-FRS2 complex [endosome membrane]
Catalyst: Active TrkA receptor:FRS2 complex [endosome membrane], protein serine/threonine kinase activity (EC 2.7.11.-)
Where:
  Active TrkA receptor:p-FRS2 complex = complex of p-6Y-FRS2(2-508), Activated TrkA receptor complex
  p-6Y-FRS2(2-508): with O4'-phospho-L-tyrosine at 436, O4'-phospho-L-tyrosine at 196, O4'-phospho-L-tyrosine at 306, O4'-phospho-L-tyrosine at 349, O4'-phospho-L-tyrosine at 392, O4'-phospho-L-tyrosine at 471
Evidence (PubMed): 9182757
Leads to: step 3

3. p-FRS2 binds CRKL
Besides CRK, FRS2 also binds GRB2, the cyclin-dependent kinase substrate p13(SUC1), and the SH3 domain of SRC. There is also evidence for a C3G/CRK/SHP2/GAB2 complex, which is trafficked to the endosome, where C3G interacts with RAP1, triggering sustained RAP1 activation and prolonged B-RAF/MEK1/MAPK signalling. Crk-L is the predominant CRK isoform that interacts with C3G in several cell types; it is abundant in PC12 cells. PC12 cells also express high levels of Crk-II and low, but detectable, levels of Crk-I. Activation of Elk-1 by NGF was potently increased by cotransfection of exogenous Crk-II and Crk-L, but only weakly by Crk-I. In the absence of NGF, the expression of CRK isoforms activated Elk-1 minimally.
Equation: crkL [cytosol] + Active TrkA receptor:p-FRS2 complex [endosome membrane] → Active TrkA receptor:p-FRS2:CRKL complex [endosome membrane]
Where:
  Active TrkA receptor:p-FRS2:CRKL complex = complex of p-6Y-FRS2(2-508), crkL, Activated TrkA receptor complex
Evidence (PubMed): 11278445
Leads to: step 4

4. p-FRS2:CRKL binds C3G
Rap guanine nucleotide exchange factor 1 (RAPGEF1, C3G) is a guanine nucleotide exchange factor for Rap1, which is recruited by Crk adaptor proteins (Knudsen et al. 1994; York, 1998).
Equation: Active TrkA receptor:p-FRS2:CRKL complex [endosome membrane] + RAPGEF1 [cytosol] → Active TrkA receptor:p-FRS2:CRKL:RAPGEF1 [endosome membrane]
Where:
  Active TrkA receptor:p-FRS2:CRKL:RAPGEF1 = complex of Active TrkA receptor:p-FRS2:CRKL complex, RAPGEF1
Evidence (PubMed): 7806500, 9560161
Leads to: step 5

5. (Frs2)C3G stimulates nucleotide exchange on Rap1
Rap1 is a small G protein, necessary for prolonged ERK activity in PC12 cells. In such cells, NGF triggers a program of neuronal differentiation through the activation of a Rap1:B-RAF:ERK module Rap1 is activated by NGF, but not by epidermal growth factor (EGF), although both growth factors cause transient activation of RAS. Activation of Rap1 by NGF requires internalization of TRKA to intracellular vesicles, mostly endosomes, containing Rap1, B-RAF, MEK and ERKs. Rap1 does not co-localize with RAS. Therefore, the ability of Rap1 to bind RAF-1 without activating it might sequester RAF-1 from RAS. Activation of GEFs that couple to Rap1 as well as RAS might provide a mechanism to limit signals to RAS.
Equation: GTP [cytosol] + RAP1:GDP [endosome membrane] → RAP1:GTP [endosome membrane] + GDP [cytosol]
Catalyst: Active TrkA receptor:p-FRS2:CRKL:RAPGEF1 [endosome membrane], guanyl-nucleotide exchange factor activity (active unit: RAPGEF1)
Where:
  RAP1:GDP = complex of RAP1A, GDP
  RAP1:GTP = complex of GTP, RAP1A
Evidence (PubMed): 9560161
Leads to: step 6

6. (Frs2)Rap1-GTP binds to and activates B-Raf
Rap1 binds to B-RAF; as a consequence, B-RAF is recruited to endosomes. The binding event of Rap1 to B-RAF is thought to be very similar to the binding of RAS to RAF-1. In neuronal cells that express B-Raf, NGF induced activation of Rap1 promotes a sustained activation of ERKs and is required for the induction of electrical excitability and a subset of neuron-specific genes. As regards morphological differentiation (e. g. neurite outgrowth in PC12 cells), things are more complex. The transient activation of ERKs via RAS is not sufficient for neurite outgrowth in the absence of additional signals. On the contrary, constitutive activation of Rap1 is sufficient to trigger neurite outgrowth, but it is not necessary for this response.
Clearly, morphological differentiation of PC12 cells involves the activation of multiple pathways by NGF. Rap1 activates B-Raf, but inhibits RAF-1. Consequently, Rap1 could have two opposing functions: to limit ERK activation in B-RAF-negative cells and to increase ERK activation in B-Raf-positive cells.
Equation: RAP1:GTP [endosome membrane] + BRAF dimer complex [cytosol] → RAP1:GTP:B-Raf complex [endosome membrane]
Where:
  BRAF dimer complex = complex of 2 B-Raf complex
  B-Raf complex = complex of p-S446,S729-BRAF, YWHAB, 2 Zn2+
  p-S446,S729-BRAF: with O-phospho-L-serine at 446, O-phospho-L-serine at 729
  RAP1:GTP:B-Raf complex = complex of GTP, RAP1A, BRAF dimer complex
Leads to: step 7

7. BRAF autophosphorylates downstream of RAP1 and NGF
After recruitment by RAP1 to the endosome, BRAF is activated, likely by autophosphorylation on the activation loop serines at 599 and 602 (Kao et al, 2001; reviewed in Matallanas, 2011).
Equation: RAP1:GTP:B-Raf complex [endosome membrane] + 2 ATP [cytosol] → RAP1:GTP:activated BRAF dimer [endosome membrane] + 2 ADP [cytosol]
Catalyst: RAP1:GTP:B-Raf complex [endosome membrane], protein serine/threonine kinase activity (active unit: BRAF dimer complex) (EC 2.7.11.-)
Where:
  RAP1:GTP:activated BRAF dimer = complex of RAP1:GTP, 2 p-S445,T599,T602,S729 B-Raf complex
  p-S445,T599,T602,S729 B-Raf complex = complex of p-S446,T599,S602,S729 BRAF, 2 Zn2+, YWHAB
  p-S446,T599,S602,S729 BRAF: with O-phospho-L-serine at 446, O-phospho-L-serine at 729, O-phospho-L-threonine at 599, O-phospho-L-serine at 602
Evidence (PubMed): 21779496, 11278445
Leads to: step 8, step 9

8. Activated BRAF recruits MAP2Ks and MAPKs to the endosome
Downstream of NGF stimulation and RAP1 activation, BRAF recruits MAP2Ks and MAPKs to the endosome to promote sustained RAF/MAPK signaling (York et al, 1998; reviewed in Reichardt, 2006; Barford et al, 2017).
Equation: RAP1:GTP:activated BRAF dimer [endosome membrane] + MAP2K homo/heterodimers [cytosol] + MAPKs [cytosol] → RAP1:GTP:activated BRAF dimer:MAPK2K:MAPK complex [endosome membrane]
Where:
  MAP2K homo/heterodimers = any of MAP2K1 dimer, MAP2K1:MAPK2K2 heterodimer, MAP2K2 dimer
  MAP2K1 dimer = complex of 2 MAP2K1
  MAP2K1:MAPK2K2 heterodimer = complex of MAP2K1, MAP2K2
  MAP2K2 dimer = complex of 2 MAP2K2
  MAPKs = any of MAPK1, MAPK3
  RAP1:GTP:activated BRAF dimer:MAPK2K:MAPK complex = complex of RAP1:GTP:activated BRAF dimer, MAP2K homo/heterodimers, MAPKs
Evidence (PubMed): 9560161, 27503831, 16939974
Leads to: step 9

9. Activated BRAF phosphorylates MAP2K dimers downstream of RAP1 and NGF
Downstream of NGF stimulation, activated BRAF phosphorylates MAP2K1 and MAP2K2 (MEK1 and MEK2) at the endosome, leading to sustained MAPK signaling (York et al, 1998; Kao et al, 2001; reviewed in Huang and Reichardt, 2003; Reichardt, 2006).
Equation: RAP1:GTP:activated BRAF dimer:MAPK2K:MAPK complex [endosome membrane] + 4 ATP [cytosol] → 4 ADP [cytosol] + RAP1:GTP:activated BRAF dimer:p-2S MAPK2K:MAPK complex [endosome membrane]
Catalyst: RAP1:GTP:activated BRAF dimer:MAPK2K:MAPK complex [endosome membrane], protein serine/threonine kinase activity (active unit: BRAF dimer complex) (EC 2.7.11.-)
Where:
  RAP1:GTP:activated BRAF dimer:p-2S MAPK2K:MAPK complex = complex of RAP1:GTP:activated BRAF dimer, MAPKs, p-2S MAP2K homo/heterodimers
  p-2S MAP2K homo/heterodimers = any of p-2S MAP2K1:p-2S MAPK2K2 heterodimer, p-S218,S222 MAP2K1 dimer, p-S222,S226 MAP2K2 dimer
  p-2S MAP2K1:p-2S MAPK2K2 heterodimer = complex of p-S218,S222-MAP2K1, p-S222,S226-MAP2K2
  p-S218,S222-MAP2K1: with O-phospho-L-serine at 218, O-phospho-L-serine at 222
  p-S222,S226-MAP2K2: with O-phospho-L-serine at 222, O-phospho-L-serine at 226
  p-S218,S222 MAP2K1 dimer = complex of 2 p-S218,S222-MAP2K1
  p-S222,S226 MAP2K2 dimer = complex of 2 p-S222,S226-MAP2K2
Evidence (PubMed): 12676795, 11278445, 9560161, 16939974
Leads to: step 10

10. MAP2Ks phosphorylate MAPKs downstream of BRAF and NGF
Activated MAP2K1 and MAP2K2 dimers phosphorylate MAPK1 and MAPK3 downstream of NGF stimulation and RAP1 activation at the endosome (Kao et al, 2001; Wu et al, 2001; reviewed in Huang and Reichardt, 2003; Reichardt, 2006).
Equation: RAP1:GTP:activated BRAF dimer:p-2S MAPK2K:MAPK complex [endosome membrane] + 4 ATP [cytosol] → 4 ADP [cytosol] + RAP1:GTP:activated BRAF dimer:p-2S MAPK2K:p-T,Y MAPK complex [endosome membrane]
Catalyst: RAP1:GTP:activated BRAF dimer:p-2S MAPK2K:MAPK complex [endosome membrane], protein serine/threonine kinase activity (active unit: MAP2K homo/heterodimers) (EC 2.7.11.-)
Where:
  RAP1:GTP:activated BRAF dimer:p-2S MAPK2K:p-T,Y MAPK complex = complex of RAP1:GTP:activated BRAF dimer, p-T,Y MAPKs, p-2S MAP2K homo/heterodimers
  p-T,Y MAPKs = any of p-T202,Y204-MAPK3, p-T185,Y187-MAPK1
  p-T202,Y204-MAPK3: with O-phospho-L-threonine at 202, O4'-phospho-L-tyrosine at 204
  p-T185,Y187-MAPK1: with O-phospho-L-threonine at 185, O4'-phospho-L-tyrosine at 187
Evidence (PubMed): 12676795, 11278445, 11466412, 16939974
Leads to: step 11

11. Dissociation of phosphorylated MAP2Ks and MAPKs
The mechanisms governing dissocation of activated signaling complexes downstream of NGF and RAP1 stimulation are not fully worked out, however phosphorylated MAPK dimers are known to phosphorylate cytosolic and nuclear targets that promote neuronal gene expression and differentiation (Nguyen et al, 1993; reviewed in Vaudry et al, 2002; Santiago and Bashaw, 2014).
Equation: RAP1:GTP:activated BRAF dimer:p-2S MAPK2K:p-T,Y MAPK complex [endosome membrane] → RAP1:GTP:activated BRAF dimer [endosome membrane] + p-T,Y MAPKs [cytosol] + p-2S MAP2K homo/heterodimers [cytosol]
Evidence (PubMed): 12040181, 8387505, 25468936
Leads to: step 12

12. p-T,Y MAPKs dimerize
Phosphorylated MAPK monomers can dimerize - generally into MAPK1 and MAPK3 homodimers, as the heterodimer is unstable- but the physiological significance of dimerization is unclear (Khokhlatchev et al, 1998; reviewed Rosokoski, 2012b). MAPKs have both cytosolic and nuclear targets and dimerization may be particularly important for MAPK-dependent phosphorylation of cytosolic targets. Phosphorylation of cytosolic MAPK targets appears to happen predominantly in the context of larger scaffolding complexes, and since the scaffolds and cytosolic MAPK substrates contact the same hydrophobic surface of MAPK, dimerization is necessary to allow assembly of a functional complex (Casar et al, 2008; Lidke et al, 2010; reviewed in Casar et al, 2009). Consistent with this, disrupting either MAPK dimerization or the MAPK interaction with the scaffolding protein abrogated proliferation and transformation (Casar et al, 2008). Note that, for simplicity in this diagram, dimerization is shown as happening between free cytosolic monomers of activated MAPK rather than in the context of the scaffolding complex.
Although predominantly cytoplasmic in resting cells, a proportion of activated MAPK translocates to the nucleus upon stimulation where it activates nuclear targets. Despite early studies to the suggesting that dimerization was required for nuclear translocation, a few recent papers have challenged this notion (Lenormand et al, 1993; Chen et al, 1992; Khokhlatchev et al, 1998; Casar et al, 2008; Lidke et al, 2010; Burack and Shaw, 2005; reviewed in Roskoski, 2012b).
Equation: 2 p-T,Y MAPKs → p-ERK dimer
Compartment: cytosol
Where:
  p-ERK dimer = any of phospho-ERK-1 dimer, p-T185,Y187 MAPK1 dimer
  phospho-ERK-1 dimer = complex of 2 p-T202,Y204-MAPK3
  p-T185,Y187 MAPK1 dimer = complex of 2 p-T185,Y187-MAPK1
Evidence (PubMed): 1545823, 9604935, 22569528, 8394845, 19279408, 15546878, 18775330, 19920141
Follows, from another pathway: Dissociation of RAS:RAF complex (in MAP2K and MAPK activation); Dissociation of p-T,Y-MAPK3:MAP2K1 (in MAPK3 (ERK1) activation); Dissociation of p-T,Y-MAPK1:p-S,T-MAP2K2 (in MAPK1 (ERK2) activation)
Leads to: step 13
Leads on, in another pathway, to: Phosphorylated MAPKs translocate into the nucleus (in RAF/MAP kinase cascade); Activated ERK1/2 threonine-phosphorylates FGFR2-associated FRS2 (in Negative regulation of FGFR2 signaling); MAPKs phosphorylate ETS1 and ETS2 (in Oncogene Induced Senescence); Activated ERKs phosphorylate ERF (in Oncogene Induced Senescence); PTPN7 binds p-T,Y-MAPK (in Negative regulation of MAPK pathway); ERKs phosphorylate RSKs (in RSK activation); Cytosolic DUSPs dephosphorylate MAPKs (in Negative regulation of MAPK pathway); Activated ERK1/2 threonine-phosphorylates FGFR3-associated FRS2 (in Negative regulation of FGFR3 signaling); Activated ERK1/2 threonine-phosphorylates FGFR1-associated FRS2 (in Negative regulation of FGFR1 signaling); Activated ERK1/2 threonine-phosphorylates FGFR4-associated FRS2 (in Negative regulation of FGFR4 signaling); PEA15 binds MAPK monomers and dimers (in RAF/MAP kinase cascade)

13. p-T,Y MAPK dimers translocate to nucleus
After phosphorylation by MAP2Ks, a proportion of activated MAPK dimers translocate into the nucleus where it activates nuclear targets involved in neuronal differentiation (Mullenbrock et al, 2011; Adams et al, 2017; reviewed in Santiago and Bashaw, 2014). Although dimerization of MAPKs was originally thought to be critcal for nuclear translocation, a number of studies have now challenged the physiological relevance of MAPK dimerization, and this remains an area of uncertainty (reviewed in Casar et al, 2009; Roskoski, 2012).
Equation: p-ERK dimer [cytosol] → p-T,Y MAPK dimers [nucleoplasm]
Where:
  p-T,Y MAPK dimers = any of phospho-ERK-1 dimer, p-Y185,Y187 MAPK1 dimer
  p-Y185,Y187 MAPK1 dimer = complex of 2 p-T185,Y187-MAPK1
Evidence (PubMed): 28076410, 22065583, 22569528, 19279408, 25468936
Leads on, in another pathway, to: ERKs are inactivated by dual-specific phosphatases (DUSPs) (in ERKs are inactivated); ERKs are inactivated by protein phosphatase 2A (in ERK/MAPK targets); ERK1/2/5 activate RSK1/2/3 (in ERK/MAPK targets); ERK1/2 activates ELK1 (in ERK/MAPK targets); ERK1/2 phosphorylates MSK1 (in NCAM signaling for neurite out-growth)

Members (12): BRAF, CRKL, FRS2, MAP2K1, MAP2K2, MAPK1, MAPK3, NGF, NTRK1, RAP1A, RAPGEF1, YWHAB